Reactions and enzymes of one metabolic pathway
-  (EC 1.1.1.M28): erythritol + NAD+ = D-erythrulose + NADH + H+
   note: natural substrates
   ids: MetaCyc RXN-17763
- D-erythrulose 4-kinase (EC 2.7.1.210): ATP + D-erythrulose = ADP + D-erythrulose 4-phosphate
   note: natural substrates
   ids: MetaCyc RXN-17761; BRENDA BR51713
- ribulose-phosphate 3-epimerase (EC 5.1.3.1) [Homo sapiens RPEL1, RPE; Mus musculus Rpe; Saccharomyces cerevisiae S288C RPE1; Escherichia coli K-12 rpe; Arabidopsis thaliana RPE; Bacillus subtilis subsp. subtilis str. 168 rpe]; D-erythrulose 4-phosphate isomerase (EC 5.3.1.34): D-erythrulose 4-phosphate = D-erythrose 4-phosphate
   note: natural substrates
   ids: MetaCyc RXN-17762; BRENDA BR51726
Gene names in square brackets are Swiss-Prot proteins with that EC number.

Pathway: erythritol degradation II (MetaCyc pathway; reactions matched in BKMS-react)